Organism: Salmonella agona (strain SL483)

Sub-pathway: 2-hydroxy-3-oxobutyl phosphate from D-ribulose 5-phosphate
Step 1 of 1: 3,4-dihydroxy-2-butanone 4-phosphate synthase, gene ribB (SeAg_B3378), UniProt B5F690, EC 4.1.99.12
  D-ribulose 5-phosphate = (2S)-2-hydroxy-3-oxobutyl phosphate + formate + H(+) [RHEA:18457]
  Cofactors: Mg(2+), Mn(2+)
  Function: Catalyzes the conversion of D-ribulose 5-phosphate to formate and 3,4-dihydroxy-2-butanone 4-phosphate.
  Evidence for the pathway: by sequence model

Sub-pathway: riboflavin from 2-hydroxy-3-oxobutyl phosphate and 5-amino-6-(D-ribitylamino)uracil
Step 1 of 2: 6,7-dimethyl-8-ribityllumazine synthase, gene ribH (SeAg_B0456), UniProt B5EXF8, EC 2.5.1.78
  (2S)-2-hydroxy-3-oxobutyl phosphate + 5-amino-6-(D-ribitylamino)uracil = 6,7-dimethyl-8-(1-D-ribityl)lumazine + phosphate + 2 H2O + H(+) [RHEA:26152]
  Function: Catalyzes the formation of 6,7-dimethyl-8-ribityllumazine by condensation of 5-amino-6-(D-ribitylamino)uracil with 3,4-dihydroxy-2-butanone 4-phosphate. This is the penultimate step in the biosynthesis of riboflavin.
  Evidence for the pathway: by sequence model

Pathway: riboflavin biosynthesis (cofactor biosynthesis) in Salmonella agona (strain SL483).
